# ARPC1A
Organism: Homo sapiens
Identifier: Q92747
Protein name: Actin-related protein 2/3 complex subunit 1A

Regulation collected from pathway and interaction resources:
- Signalling regulators without a cited paper, each activates ARPC1A: BRK1, WAS, WASF1, WASF2, WASF3, WASL [Wang]
- Binding partners, no direction known: ACTR2 [HINT, Wang; PMID 26496610, 26655834, 33961781, 35271311]; ACTR3 [HINT, Wang; PMID 26655834, 33961781]; ACTR3B [HINT, IntAct, SPIKE; PMID 17353931, 33961781, 17145710]; ARPC2 [HINT, Wang; PMID 26655834, 33961781, 35271311]; ARPC3 [HINT, Wang; PMID 26655834, 33961781, 35271311]; ARPC4 [HINT, Wang; PMID 26655834, 32661131, 33961781]

Intercellular roles and location: intracellular